MNXR164779: ultra-long-chain fatty acid omega-hydroxylase

Reaction: a reduced flavin + O2 + an ultra-long-chain fatty acid = an oxidized flavin + an ultra-long-chain omega-hydroxy fatty acid + H2O
Not balanced or not checked.
Compounds:
- a reduced flavin (MNXM728238; chebi:62787), C12H11N4O2*, charge 0, SMILES [*]N1C2=CC(C)=C(C)C=C2NC2=C1NC(=O)NC2=O
- O2 (MNXM735438; chebi:15379), O2, charge 0, SMILES O=O
- an ultra-long-chain fatty acid (MNXM744064; metacycM:Ultra-long-chain-fatty-acids), C27H52O2*, charge -1, SMILES [*]CCCCCCCCCCCCCCCCCCCCCCCCCCC(=O)[O-]
- an oxidized flavin (MNXM729100; chebi:60531), C12H8N4O2*, charge -1, SMILES [*]N1C2=CC(C)=C(C)C=C2N=C2C(=O)[N-]C(=O)N=C21
- an ultra-long-chain omega-hydroxy fatty acid (MNXM744061; metacycM:UCL-Omega-Hydroxy-Fatty-Acids), C27H53O3*, charge -1, SMILES O=C([O-])CCCCCCCCCCCCCCCCCCCCCCCCCC[*]O
- H2O (WATER; mnx:WATER), H2O, charge 0, SMILES [H]O[H]
EC numbers: 1.14.14.177 (ultra-long-chain fatty acid omega-hydroxylase)

The same reaction in each source database:
- MetaCyc RXN-20389: an ultra-long-chain fatty acid + a reduced [NADPH-hemoprotein reductase] + dioxygen => an ultra-long-chain omega-hydroxy fatty acid + an oxidized [NADPH-hemoprotein reductase] + H2O
